# NsrR regulon

Organism: Silicibacter pomeroyi DSS-3
Source: RegPrecise 3
Regulator type: Transcription factor
Regulation mode: repressor
Size: 12 genes in 3 operons
Method: comparative genomics reconstruction; positions are relative to the first gene's start codon

Regulated operons:
- PF01152-PF09955-ccoN-ccoO-ccoQ-ccoP. Site: TAGGACTTGAAAATACCTA at -65 (score 5.2). Genes: PF01152 (SPOA0192): truncated hemoglobin; PF09955 (SPOA0191): membrane protein; ccoN (SPOA0190): Cytochrome c oxidase subunit CcoN (EC 1.9.3.1); ccoO (SPOA0189): Cytochrome c oxidase subunit CcoO (EC 1.9.3.1); ccoQ (SPOA0188): Cytochrome c oxidase subunit CcoQ (EC 1.9.3.1); ccoP (SPOA0187): Cytochrome c oxidase subunit CcoP (EC 1.9.3.1).
- cyoA-cyoB-PF02630-SPOA0182-PF01226. Site: TAGGTATTTAAAATACCTA at -34 (score 6.4). Genes: cyoA (SPOA0185): Cytochrome c oxidase (B(O/a)3-type) chain II (EC 1.9.3.1); cyoB (SPOA0184): Cytochrome c oxidase (B(O/a)3-type) chain I (EC 1.9.3.1); PF02630 (SPOA0183): Cytochrome oxidase biogenesis protein Sco1/SenC/PrrC, putative copper metallochaperone; SPOA0182: hypothetical cytochrome oxidase associated membrane protein; PF01226 (SPOA0181): Formate/nitrite family of transporters.
- SPOA0186. Site: TAGGTATTTTAAATACCTA at -90 (score 6.4). Genes: SPOA0186: Nitrite-sensitive transcriptional repressor NsrR.

Biological process: Nitrosative stress response
Effector: Nitric oxide
Regulator family: Rrf2
Regulator locus tag: SPOA0186
Regulog: NsrR - Rhodobacterales
